MNXR119311: reaction in the MetaNetX namespace

Reaction: NADH (MNXM10) + H(+) (MNXM1) + cortisol (MNXM730404) = 20alpha-hydroxycortisol (MNXM148633) + NAD(+) (MNXM8)
Mass and charge balanced.
EC numbers: 1.1.1

The same reaction in each source database:
- MetaCyc RXN-15357: cortisol + NADH + H+ <=> 20alpha-hydroxycortisol + NAD+
- ModelSEED rxn47215: NADH + H+ + Cortisol = NAD + 20alpha-dihydrocortisol
